Diethylhexyl Phthalate
Mesocricetus auratus, Comparative Toxicogenomics Database, MeSH D004051

Diethylhexyl Phthalate results in decreased expression of mRNA:
- MYC, TP53 (PMID 22026506)
- BAX (PMID 15923092)

Diethylhexyl Phthalate results in increased expression of protein:
- BCL2 (PMID 15923092)
- CAT (PMID 2306265)

Diethylhexyl Phthalate results in decreased expression of protein:
- BAX (PMID 15923092)

Diethylhexyl Phthalate results in increased expression of mRNA:
- BCL2 (PMID 15923092)

Interactions in context:
- Diethylhexyl Phthalate promotes the reaction [Tetradecanoylphorbol Acetate results in increased activity of ODC1 protein] (PMID 9395224)
